Lipoprotein biosynthesis (signal peptide cleavage) in Dehalococcoides mccartyi (strain CBDB1)

Class: Protein modification

Member: Lipoprotein signal peptidase, gene lspA (cbdbA1327), UniProt Q3ZYT1, EC 3.4.23.36
  Release of signal peptides from bacterial membrane prolipoproteins. Hydrolyzes -Xaa-Yaa-Zaa-|-(S,diacylglyceryl)Cys-, in which Xaa is hydrophobic (preferably Leu), and Yaa (Ala or Ser) and Zaa (Gly or Ala) have small, neutral side chains.
  Location: Cell membrane; Multi-pass membrane protein
  Function: This protein specifically catalyzes the removal of signal peptides from prolipoproteins.
  Evidence for the pathway: by sequence model
